A biochemical reaction

Equation
Toluene + Oxygen + NADPH + H+ <=> 3-Cresol + NADP+ + H2O

Compounds
  H2O (C00001, H2O)
  NADPH (C00005, C21H30N7O17P3)
  NADP+ (C00006, C21H29N7O17P3)
  Oxygen (C00007, O2)
  H+ (C00080, H)
  Toluene (C01455, C7H8)
  3-Cresol (C01467, C7H8O)

Substrate-product pairs
  NADPH / NADP+ (RC00001)
  Toluene / 3-Cresol (RC00490)

Pathways
  Toluene degradation (map00623)
  Microbial metabolism in diverse environments (map01120)
  Degradation of aromatic compounds (map01220)

This reaction is toluene,NADPH:oxogen oxidoreductase (3-hydroxylating).
KEGG reaction R03562

Enzymes
  (EC 1.14.13.-)

Orthologs
  toluene monooxygenase system protein A (tmoA, tbuA1, K15760)
  toluene monooxygenase system protein B (tmoB, tbuU, K15761)
  toluene monooxygenase system ferredoxin subunit (tmoC, tbuB, K15762)
  toluene monooxygenase system protein D (tmoD, tbuV, K15763)
  toluene monooxygenase system protein E (tmoE, tbuA2, K15764)
  toluene monooxygenase electron transfer component (tmoF, tbuC, K15765)
